Reaction: H2O + Methyl p-coumarate <-> Methanol + 4-Coumarate (SABIO-RK)

Talaromyces stipitatus: feruloyl esterase (EC 3.1.1.73), faeC (Q70Y21). Source: Production and characterization of the Talaromyces stipitatus feruloyl esterase FAEC in Pichia pastoris: identification of the nucleophilic serine (PMID 12767807).
  - Methyl p-coumarate + H2O => Methanol + 4-Coumarate; rate law Michaelis-Menten; recombinant; pH 6, 37 °C; kcat 9.55 s^-1, Km(Methyl p-coumarate) 1e-05 M, concentration(Methyl p-coumarate) 2e-05 to 0.001 M, kcat/Km(Methyl p-coumarate) 7.46e+05 M^-1 s^-1